Transport; Inner Membrane in Shigella boydii CDC 3083-94
Subsystem of iSbBS512_1146, a genome-scale metabolic model of Shigella boydii CDC 3083-94. It holds 17 reactions.

- D-Allose [periplasm] + ATP [cytosol] + H2O [cytosol] → ADP [cytosol] + D-Allose [cytosol] + H+ [cytosol] + Phosphate [cytosol]. D-allose transport via ABC system (periplasm), no gene assigned. MetaNetX MNXR95775.
- H+ [periplasm] + S-Methyl-L-methionine [periplasm] → H+ [cytosol] + S-Methyl-L-methionine [cytosol]. S-methylmethionine permease (periplasm), no gene assigned. MetaNetX MNXR101658.
- Cyanate [periplasm] + H+ [periplasm] → Cyanate [cytosol] + H+ [cytosol]. Cyanate transport via proton symport (periplasm), no gene assigned. Rhea 29233, 29232; MetaNetX MNXR96962.
- H+ [periplasm] + Uracil [periplasm] ⇌ H+ [cytosol] + Uracil [cytosol]. Uracil transport in via proton symport (periplasm), no gene assigned. Rhea 29242, 29239; MetaNetX MNXR105148.
- Acetoacetate [periplasm] + H+ [periplasm] ⇌ Acetoacetate [cytosol] + H+ [cytosol]. Acetoacetate transport via proton symport  (periplasm), no gene assigned. MetaNetX MNXR95207.
- Cytidine [periplasm] + H+ [periplasm] ⇌ Cytidine [cytosol] + H+ [cytosol]. Cytidine transport in via proton symport (periplasm), no gene assigned. Rhea 29986, 29984; MetaNetX MNXR97044.
- H+ [periplasm] + Lactose [periplasm] ⇌ H+ [cytosol] + Lactose [cytosol]. Lactose transport via proton symport (periplasm), no gene assigned. Rhea 28869, 28868; MetaNetX MNXR101025.
- H+ [periplasm] + Xanthosine [periplasm] ⇌ H+ [cytosol] + Xanthosine [cytosol]. Xanthosine transport via proton symport (periplasm), no gene assigned. Rhea 28940, 28942; MetaNetX MNXR105246.
- H+ [periplasm] + L-Idonate [periplasm] ⇌ H+ [cytosol] + L-Idonate [cytosol]. L-idonate transport via proton symport, reversible (periplasm) (EC 3.6.3), no gene assigned. Rhea 29572, 29573; MetaNetX MNXR100803.
- H+ [periplasm] + Uridine [periplasm] ⇌ H+ [cytosol] + Uridine [cytosol]. Uridine transport in via proton symport (periplasm), no gene assigned. Rhea 29953, 29954; MetaNetX MNXR105166.
- 3-hydroxycinnamic acid [periplasm] + H+ [periplasm] ⇌ 3-hydroxycinnamic acid [cytosol] + H+ [cytosol]. 3-hydroxycinnamic acid transport via proton symport, reversible (periplasm), no gene assigned. MetaNetX MNXR100570.
- Butyrate (n-C4:0) [periplasm] + H+ [periplasm] ⇌ Butyrate (n-C4:0) [cytosol] + H+ [cytosol]. Butyrate transport via proton symport, reversible (periplasm), no gene assigned. MetaNetX MNXR96353.
- 3-(3-hydroxy-phenyl)propionate [periplasm] + H+ [periplasm] ⇌ 3-(3-hydroxy-phenyl)propionate [cytosol] + H+ [cytosol]. 3-(3-hydroxyphenyl)propionate transport via proton symport, reversible (periplasm), no gene assigned. Rhea 28910, 28907; MetaNetX MNXR100696.
- Cytosine [periplasm] + H+ [periplasm] → Cytosine [cytosol] + H+ [cytosol]. Cytosine transport in via proton symport (periplasm), no gene assigned. Rhea 29937, 29935; MetaNetX MNXR96929.
- D-Galactonate [periplasm] + H+ [periplasm] → D-Galactonate [cytosol] + H+ [cytosol]. D-galactonate transport via proton symport (periplasm), no gene assigned. Rhea 29836, 29838; MetaNetX MNXR99960.
- 5-Dehydro-D-gluconate [periplasm] + H+ [periplasm] ⇌ 5-Dehydro-D-gluconate [cytosol] + H+ [cytosol]. 5-Dehydro-D-gluconate transport via proton symport, reversible (periplasm), no gene assigned. Rhea 28820, 28822; MetaNetX MNXR95066.
- H+ [periplasm] + L-Xylulose [periplasm] → H+ [cytosol] + L-Xylulose [cytosol]. L-xylulose transport in via proton symport (periplasm), no gene assigned. MetaNetX MNXR138930.